One subsystem of OptFlux repository model iCyp752, a genome-scale metabolic model of an organism that the file does not name: 1 reaction and 1 gene.
The model file names no subsystems; reactions are grouped by the subsystem or pathway that their identifiers have in BiGG, VMH, KEGG or MetaCyc, so a group may be only a fragment of its pathway.

1. D-Galactosyl-N-acetyl-D-galactosaminyl-(N-acetylneuraminyl)-D-, EC 3.2.1.23
   H2O + GM1 → Galactose + GM2  (cytosol)
   Genes: PCC8801_2391

Subsystem: Glycosphingolipid biosynthesis - ganglio series